gatR regulon
Escherichia coli K-12 MG1655, CoryneRegNet 7

Regulator gene: b4498, pseudo

Repressed targets (6):
Operon starting at b2096
  - gatA (b2094), galactitol-specific PTS enzyme IIA component: experimental (RegulonDB)
  - gatC (b2092), pseudo: experimental (RegulonDB)
  - gatY (b2096), tagatose-1,6-bisphosphate aldolase 2: experimental (RegulonDB)
  - gatZ (b2095), putative tagatose-1,6-bisphosphate aldolase 2 chaperone: experimental (RegulonDB)
  - gatB (b2093), galactitol-specific PTS enzyme IIB component: experimental (RegulonDB)
  - gatD (b2091), galactitol-1-phosphate 5-dehydrogenase: experimental (RegulonDB)
